MNXR156252: CDP-ethanolamine: diacylglycerol ethanolamine phosphotransferase (14:0/18:0)

Reaction: 1,2-Diacyl-sn-glycerol(14:0/18:0) + CDP-ethanolamine = Phosphatidylethanolamine(14:0/18:0) + CMP
Not balanced or not checked.

The same reaction in each source database:
- BiGG ETHAPT_MYRS_STC_c (CDP-ethanolamine: diacylglycerol ethanolamine phosphotransferase (14:0/18:0)): CMP C9H12N3O8P + H+ + Phosphatidylethanolamine(14:0/18:0) = CDPethanolamine C11H19N4O11P2 + 1,2-Diacyl-sn-glycerol(14:0/18:0)
